Organism: Homo sapiens
Category: Metabolite Pathway / Disease

Reactions and transport:
1. Transport: Pyruvic acid [Cytosol] => Pyruvic acid [Mitochondrial Matrix]; transporter: Mitochondrial pyruvate carrier 1 (MPC1)
2. Pyruvic acid + Adenosine triphosphate + Hydrogen carbonate => Oxalacetic acid + Phosphate + Adenosine diphosphate; enzyme: Pyruvate carboxylase, mitochondrial (PC); EC 6.4.1.1; in Mitochondrial Matrix
3. Pyruvic acid + Coenzyme A + NAD => Acetyl-CoA + Carbon dioxide + NADH; enzyme: Pyruvate dehydrogenase complex (DLAT, PDHB, DLD, PDHA1); EC 1.2.4.1; in Mitochondrial Matrix
4. Acetyl-CoA + Water + Oxalacetic acid => Coenzyme A + Citric acid; enzyme: Citrate synthase, mitochondrial (CS); EC 2.3.3.1; in Mitochondrial Matrix
5. Citric acid <=> Water + cis-Aconitic acid; enzyme: Aconitate hydratase, mitochondrial (ACO2); EC 4.2.1.3; in Mitochondrion
6. Water + cis-Aconitic acid <=> Isocitric acid; enzyme: Aconitate hydratase, mitochondrial (ACO2); EC 4.2.1.3; in Mitochondrion
7. NADP + Isocitric acid => Oxoglutaric acid + NADPH; enzyme: Isocitrate dehydrogenase [NADP], mitochondrial (IDH2); EC 1.1.1.42
8. Oxoglutaric acid + NADPH => NADP + 2-Hydroxyglutarate; enzyme: NADP+-specific isocitrate dehydrogenase (IDH1)
9. Oxoglutaric acid + NADPH => NADP + 2-Hydroxyglutarate; enzyme: mutant Isocitrate dehydrogenase 2 [NADP], mitochondrial (IDH2)
10. Coenzyme A + Oxoglutaric acid + NAD => Succinyl-CoA + Carbon dioxide + NADH + Hydrogen Ion; enzyme: Oxoglutarate dehydrogenase complex (DHTKD1, DLST, DLD); EC 1.2.4.2; in Mitochondrial Matrix
11. Succinyl-CoA + Phosphate + Guanosine diphosphate <=> Succinic acid + Coenzyme A + Guanosine triphosphate; enzyme: Succinyl-CoA ligase (SUCLG2, SUCLG1); in Mitochondrial Matrix
12. Coenzyme Q10 + Succinic acid + FAD <=> Fumaric acid + FADH + QH2; enzyme: Succinate dehydrogenase (SDHC, SDHB, SDHD, SDHA); EC 1.3.5.1; in Mitochondrial Inner Membrane
13. Ammonium + Oxoglutaric acid + Hydrogen Ion + NADPH => L-Glutamic acid + Water + NADP; enzyme: NADP-specific glutamate dehydrogenase (gdhA)
14. NADP + Isocitric acid <=> Oxoglutaric acid + NADPH; enzyme: Isocitrate dehydrogenase [NADP] cytoplasmic (IDH1)
15. Isocitric acid + NAD => Carbon dioxide + Oxoglutaric acid + NADH + Hydrogen Ion; enzyme: Isocitrate dehydrogenase (IDH3G, IDH3B, IDH3A); EC 1.1.1.41; in Mitochondrial Matrix
16. Citric acid => Isocitric acid; enzyme: Cytoplasmic aconitate hydratase (ACO1); EC 4.2.1.3
17. L-Malic acid + NAD <=> Oxalacetic acid + NADH + Hydrogen Ion; in Mitochondrial Matrix
18. Water + L-Glutamine => L-Glutamic acid + Ammonia; enzyme: Glutaminase liver isoform, mitochondrial (GLS2); EC 3.5.1.2
19. L-Malic acid <=> Fumaric acid + Water; enzyme: Fumarate hydratase, mitochondrial (FH); EC 4.2.1.2; in Mitochondrial Matrix

Linked pathways:
Glycolysis (SMP0000040) via Pyruvic acid; Mitochondrial Electron Transport Chain (SMP0000355) via FADH

Proteins:
Mitochondrial pyruvate carrier 1 (MPC1, Q9Y5U8); Succinate dehydrogenase [ubiquinone] flavoprotein subunit, mitochondrial (SDHA, P31040); Isocitrate dehydrogenase [NADP], mitochondrial (IDH2, P48735); mutant Isocitrate dehydrogenase 2 [NADP], mitochondrial (IDH2, H0YLL5); NADP+-specific isocitrate dehydrogenase (IDH1, Q9H302); Succinate dehydrogenase [ubiquinone] cytochrome b small subunit, mitochondrial (SDHD, O14521); Succinate dehydrogenase cytochrome b560 subunit, mitochondrial (SDHC, Q99643); Pyruvate dehydrogenase E1 component subunit beta, mitochondrial (PDHB, P11177); Pyruvate carboxylase, mitochondrial (PC, P11498); Aconitate hydratase, mitochondrial (ACO2, Q99798); Cytoplasmic aconitate hydratase (ACO1, P21399); Glutaminase liver isoform, mitochondrial (GLS2, Q9UI32); Dihydrolipoyllysine-residue succinyltransferase component of 2-oxoglutarate dehydrogenase complex, mitochondrial (DLST, P36957); Succinyl-CoA ligase [GDP-forming] subunit beta, mitochondrial (SUCLG2, Q96I99); Succinyl-CoA ligase [ADP/GDP-forming] subunit alpha, mitochondrial (SUCLG1, P53597); Isocitrate dehydrogenase [NAD] subunit alpha, mitochondrial (IDH3A, P50213); Isocitrate dehydrogenase [NADP] cytoplasmic (IDH1, O75874); Isocitrate dehydrogenase [NAD] subunit gamma, mitochondrial (IDH3G, P51553); Isocitrate dehydrogenase [NAD] subunit beta, mitochondrial (IDH3B, O43837); NADP-specific glutamate dehydrogenase (gdhA, P00370); Fumarate hydratase, mitochondrial (FH, P07954); Probable 2-oxoglutarate dehydrogenase E1 component DHKTD1, mitochondrial (DHTKD1, Q96HY7); Pyruvate dehydrogenase E1 component subunit alpha, somatic form, mitochondrial (PDHA1, P08559); Citrate synthase, mitochondrial (CS, O75390); Dihydrolipoyllysine-residue acetyltransferase component of pyruvate dehydrogenase complex, mitochondrial (DLAT, P10515); Dihydrolipoyl dehydrogenase, mitochondrial (DLD, P09622); Succinate dehydrogenase [ubiquinone] iron-sulfur subunit, mitochondrial (SDHB, P21912)

Metabolites:
2-Hydroxyglutarate; Acetyl-CoA; Adenosine diphosphate; Adenosine triphosphate; Ammonia; Ammonium; Carbon dioxide; Citric acid; Coenzyme A; Coenzyme Q10; FAD; FADH; Fumaric acid; Guanosine diphosphate; Guanosine triphosphate; Hydrogen Ion; Hydrogen carbonate; Isocitric acid; L-Glutamic acid; L-Glutamine; L-Malic acid; NAD; NADH; NADP; NADPH; Oxalacetic acid; Oxoglutaric acid; Phosphate; Pyruvic acid; QH2; Succinic acid; Succinyl-CoA; Water; cis-Aconitic acid

Summary:
2-Hydroxyglutarate is a compound formed from isocitric acid, a component of the TCA cycle. Isocitric acid becomes dehydrogenated by isocitrate dehydrogenase using NADP as a cofactor, and forming oxoglutaric acid. Oxoglutaric acid then forms 2-hydroxyglutarate in a reaction catalyzed by a mutant isocitrate dehydrogenase 2 enzyme, which also uses NADP as a cofactor. Normally, the isocitrate dehydrogenase 2 enzyme, encoded by the IDH2 gene, is responsible for the formation of 2-oxoglutaric acid from isocitrate. However, some gain-of-functions mutations to the IDH2 gene allow the enzyme to produce 2-hydroxyglutarate instead. This functionality is associated with several types of cancer, including glioma and acute myeloid leukemia. This is due to the buildup of 2-hydroxyglutarate, which inhibits several enzymes which rely on 2-oxoglutaric acid, such as methylcytosine dioxygenase and lysine-specific demethylase 2A. Both of these enzymes use 2-oxoglutarate to demethylate DNA, and when repressed, allow DNA to become hypermethylated. This in turn changes which genes are normally expressed, as methylation is used to suppress genes, and can lead to the expression of oncogenes or the repression of tumor-suppressing genes. This is the effect responsible for 2-hydroxyglutarate in cancer and other diseases.

References:
PMID 25825982, PMID 23812428, PMID 2227443, PMID 2748588, PMID 3034892, PMID 2323578, PMID 1702713, PMID 2376596, PMID 16554811, PMID 3174635, PMID 3191998, PMID 8406489, PMID 3693355, PMID 3278312, PMID 9809442, PMID 12549038

Pathway: The Oncogenic Action of 2-Hydroxyglutarate (SMP0002291, PW002359)